L-proline biosynthesis in Actinidia chinensis var. chinensis (Chinese soft-hair kiwi)

Class: Amino-acid biosynthesis

Sub-pathway: L-proline from L-glutamate 5-semialdehyde
Step 1 of 1: Pyrroline-5-carboxylate reductase, gene CEY00_Acc23110, UniProt O04016, EC 1.5.1.2
  L-proline + NADP(+) = (S)-1-pyrroline-5-carboxylate + NADPH + 2 H(+) [RHEA:14109]
  L-proline + NAD(+) = (S)-1-pyrroline-5-carboxylate + NADH + 2 H(+) [RHEA:14105]
  Location: Cytoplasm
